The Angiotensin-converting Enzyme 2 (ACE2) Family (TC 8.A.139)

Transporter Classification Database family. Class 8: Accessory Factors Involved in Transport; subclass 8.A: Auxiliary transport proteins.

The Angiotensin-converting Enzyme 2 (ACE2) Family

ACE2 is a receptor for the COVID-19-causing virus, CoV-2. It is cleaved by transmembrane proteases during host cell infection, thus reducing its activities. ACE2 is a relevant player in the renin-angiotensin system (RAS), counterbalancing the deleterious effects of angiotensin II. Intestinal ACE2 functions as a chaperone for the amino acid transporter B(0)AT1 (TC# 2.A.22.6.3). ACE2 may serve as a chaperone protein, stabilizing the neutral amino acid transporter, B(0)AT1 (Sharma et al. 2020). ACE2-mediated dysregulation of SGLT1 in the intestinal epithelium links it to the pathogenesis of diabetes mellitus which can be a reason for the associated mortality in COVID-19 patients with diabetes (Kumar et al. 2020). The major route of entry for SARS-CoV-2 into human cells is by means of the ACE2) receptor. This zinc-containing carboxypeptidase and membrane-integral surface receptor is ubiquitous and widely expressed in multiple cell types (Zhao et al. 2021). PDZ-containing proteins are targeted by the ACE2 receptor (Caillet-Saguy and Wolff 2021). The ACE2 receptor and its protease, TMPRSS2, are coexpressed in testicular cells, and the CD147 receptor and its protease CTSL are exoressed in Leydig and Sertoli cells (Ribeiro et al. 2023).

Possibly, the B(0)AT1/ACE2 complex in the intestinal epithelium regulates the gut microbiota (GM) composition and function, with important repercussions on local and systemic immune responses against pathogenic agents such as viruses. Productive infection of SARS-CoV-2 in ACE2+ mature human enterocytes and patients' GM dysbiosis has been demonstrated. Viana et al. 2020 outlined the evidence linking abnormal ACE2 functions with the poor outcomes (higher disease severity and mortality rate) in COVID-19 patients with pre-existing age-related co-morbidities and addresses a possible role for GM dysbiosis. There are therapeutic possibilities based on these pathways (Viana et al. 2020). Atrial and ventricular cardiomyocytes have increased levels of ACE2 and other proteins that facilitate viral entry, and are therefore susceptible to SARS-CoV-2 infection (Yang et al. 2021). Lou et al. 2023 showed the effectiveness of a knowledge graph-based approach in potential target discovery and drug repurposing for coronaviruses. This approach may be extended to other viruses or diseases for biomedical knowledge discovery and relevant applications (Lou et al. 2023). ACE2-containing defensosomes serve as decoys to inhibit SARS-CoV-2 infection (Ching et al. 2022).

ACE2 is a transmembrane protein and as a soluble catalytic ectodomain of ACE2, also known as the soluble ACE2 that can be found in plasma and other body fluids. ACE2 regulates the local actions of the renin-angiotensin system in cardiovascular tissues, and the ACE2/Angiotensin 1-7 axis exerts protective actions in cardiovascular disease (García-Escobar et al. 2021). Increasing soluble ACE2 is associated with heart failure, cardiovascular disease, and cardiac remodelling. García-Escobar et al. 2021 reviewed of the molecular structure and biochemical functions of ACE2, and updated the evidence, clinical applications, and emerging potential therapies with the ACE2 in heart failure, cardiovascular disease, lung injury, and COVID-19 infection. Antihypertensive activities of two ACE-renin inhibitory peptides has been reported (Ma et al. 2021). Angiotensin converting enzyme 2 (ACE-2), transmembrane serine protease 2 (TMPRSS-2) and Neuropilin-1 cellular receptors support the entry of SARS-CoV-2 into susceptible human target cells including astrocytes in the blood brain barrier (BBB) (Malik et al. 2023).